Regulated entity: Myotube_hypertrophy
Type: phenotype
Organism: Homo sapiens
Identifier: SIGNOR-PH20

Curated causal relations that act on it:
1. MTOR (Serine/threonine-protein kinase mTOR) up-regulates Myotube_hypertrophy (phenotype) (indirect).
  Evidence (PMID 22179044; Homo sapiens, muscle, skeletal muscle, myotube): In differentiated myofibres, we observed that wnt7a binding to fzd7 directly activates the akt/mtor growth pathway, thereby inducing myofibre hypertrophy.
2. NFATC1 (Nuclear factor of activated T-cells, cytoplasmic 1) up-regulates Myotube_hypertrophy (phenotype) by transcriptional regulation (indirect).
  Evidence (PMID 14729474; Homo sapiens, skeletal muscle): To summarize, these two studies have generated important insights into the control of skeletal muscle hypertrophy by the calcineurin/NFATc1 signaling pathway